indole-3-acetate biosynthesis V (bacteria and fungi)

Organisms with evidence: Arabidopsis thaliana, Alcaligenes faecalis
Source: MetaCyc

Reaction steps:
1. (indole-3-yl)acetonitrile + 2 H2O => (indol-3-yl)acetate + ammonium (EC 3.5.5.1; RXN-1404)
   enzyme: indole-3-acetonitrile nitrilase [Arabidopsis thaliana], encoded by NIT2 (At3g44300), NIT1 (At3g44310), NIT3 (At3g44320)
   enzyme: (indole-3-yl)acetonitrilase [Alcaligenes faecalis], encoded by AFAAANL (P20960); inhibited by p-chloromercuribenzoate, Hg2+, Ag+, Cu2+

Genes (4): NIT2, AFAAANL, NIT1, NIT3

Identifier: PWY-5026
Synonyms: IAA biosynthesis V (bacteria and fungi); indole-3-acetic acid biosynthesis V (bacteria and fungi)
Pathway class: Auxin Biosynthesis
Expected taxonomic range: Pseudomonadota; Fungi
